MNXR151135: caspase-6

Reaction: L-asparto group + N-terminal L-alpha-amino-acid residue = a caspase-6 substrate + H2O
Not balanced or not checked.
Compounds:
- L-asparto group (MNXM59320; chebi:32465), C4H6NO4*, charge 0, SMILES [*]N[C@@H](CC(=O)O)C(=O)O
- N-terminal L-alpha-amino-acid residue (MNXM729029; chebi:78597), C2H4NO*2, charge 1, SMILES [*]C(=O)[C@H]([*])[NH3+]
- a caspase-6 substrate (MNXM743847; metacycM:Caspase-6-Substrates), C6H6N2O4*3, charge -1, SMILES [*]N[C@@H](CC(=O)[O-])C(=O)N[C@@H]([*])C([*])=O
- H2O (WATER; mnx:WATER), H2O, charge 0, SMILES [H]O[H]
EC numbers: 3.4.22.59 (caspase-6); 3.4.22.60 (caspase-7); 3.4.22.61 (caspase-8)

The same reaction in each source database:
- MetaCyc 3.4.22.59-RXN: a caspase-6 substrate + H2O => a peptide with a C-terminal L-aspartate + a peptide
- MetaCyc 3.4.22.60-RXN: a caspase-7 substrate + H2O => a peptide with a C-terminal L-aspartate + a peptide
- MetaCyc 3.4.22.61-RXN: a caspase-8 substrate + H2O => a peptide with a C-terminal L-aspartate + a peptide
